3,7-Di-O-methylquercetin (cpd00928) in ModelSEED biochemistry

formula C17H14O7, charge 0, mass 330.0; SMILES COc1cc(O)c2c(=O)c(OC)c(-c3ccc(O)c(O)c3)oc2c1; InChIKey LUJAXSNNYBCFEE-UHFFFAOYSA-N

Synonyms: 2-(3,4-dihydroxyphenyl)-3,7-dimethoxy-4-oxo-4H-chromen-5-olate; 3',4',5-Trihydroxy-3,7-dimethoxyflavone; 3',4',5-trihydroxy-3,7-dimethoxyflavone; 3,7-dimethylquercetin

KEGG C01265; MetaCyc 345-TRIHYDROXY-37-DIMETHOXYFLAVONE; ChEBI 77710

Formed in:
- S-Adenosyl-L-methionine + 3-O-Methylquercetin <=> S-Adenosyl-homocysteine + H+ + 3,7-Di-O-methylquercetin (rxn03633, EC 2.1.1.82)
- S-Adenosyl-L-methionine + Rhamnetin <=> S-Adenosyl-homocysteine + 3,7-Di-O-methylquercetin (rxn48225)
Consumed in:
- S-Adenosyl-L-methionine + 3,7-Di-O-methylquercetin <=> S-Adenosyl-homocysteine + H+ + 3,7,4'-Tri-O-methylquercetin (rxn02472, EC 2.1.1.83)
- O2 + 2-Oxoglutarate + 3,7-Di-O-methylquercetin => CO2 + Succinate + H+ + 3',4',5,6-Tetrahydroxy-3,7-dimethoxyflavone (rxn40561, EC 1.14.11.-)